alpha-N-Acetylneuraminyl-2,3-beta-D-galactosyl-1,3-N-acetyl-alpha-D- galactosaminyl-R (cpd02982) in ModelSEED biochemistry

formula C28H44N3O20R3, charge 0, mass 673.0; SMILES *[NH2+][C@H](C(*)=O)C(*)O[C@H]1O[C@H](CO)[C@H](O)[C@H](O[C@@H]2O[C@H](CO)[C@H](O)[C@H](O[C@]3(C(=O)[O-])C[C@H](O)[C@@H](NC(C)=O)[C@H]([C@H](O)[C@H](O)CO)O3)[C@H]2O)[C@H]1NC(C)=O

Synonyms: a sialyl-T-antigen; alpha-N-Acetylneuraminyl-2,3-beta-D-galactosyl-1,3-N-acetyl-alpha-D-galactosaminyl-R; alpha-N-acetylneuraminyl-2,3-beta-D-galactosyl-1,3-N-acetyl-alpha-D-galactosaminyl-R; an N-acetyl-alpha-neuraminyl-(2->3)-beta-D-galactosyl-(1->3)-N-acetyl-alpha-D-galactosaminyl-[glycoprotein]

KEGG C04901; MetaCyc ALPHA-N-ACETYLNEURAMINYL-ETCETERA-GALACT

Formed in:
- CMP-N-acetylneuraminate + beta-D-Galactosyl-1,3-N-acetyl-D-galactosaminyl-R <=> CMP + H+ + alpha-N-Acetylneuraminyl-2,3-beta-D-galactosyl-1,3-N-acetyl-alpha-D- galactosaminyl-R (rxn06740, EC 2.4.99.4)
- CMP-N-acetylneuraminate + BETA-D-GALACTOSYL-ETCETERA-GALACTOSAMINY <=> CMP + H+ + alpha-N-Acetylneuraminyl-2,3-beta-D-galactosyl-1,3-N-acetyl-alpha-D- galactosaminyl-R (rxn17633, EC 2.4.99.4)
- CMP-N-acetylneuraminate + Core1 <=> CMP + H+ + alpha-N-Acetylneuraminyl-2,3-beta-D-galactosyl-1,3-N-acetyl-alpha-D- galactosaminyl-R (rxn45579)